Ortholog: replication factor C large subunit
KEGG ortholog K04800
Symbol: rfcL

[Pathways]
DNA replication (map03030)

[Functional classification]
KEGG Orthology (KO) > Brite Hierarchies > Protein families: genetic information processing > DNA replication proteins
DNA replication proteins > Prokaryotic type > DNA Replication Elongation Factors > Elongation factors (archaeal) > RFC (replication factor C)

[Cross-references]
COG: COG0470

[References]
Cann IK et al. Biochemical analysis of replication factor C from the hyperthermophilic archaeon Pyrococcus furiosus. J Bacteriol 183:2614-23 (2001) doi:10.1128/JB.183.8.2614-2623.2001
